TRIQK (Homo sapiens): relations recorded in Comparative Toxicogenomics Database
Gene-to-gene relations here were derived automatically, often by joining two papers through a shared chemical. They need not mean that one gene acts on the other.

TRIQK has its expression controlled by IFNA1 [PMID 20370541]; IFNA13 [PMID 20370541]; INS [PMID 28628672]; PIK3CA [PMID 20453058].
TRIQK is affected by (+)-catechin [PMID 24763279]; 17beta-estradiol [PMID 31614463]; 3-isobutyl-1-methyl-7H-xanthine [PMID 28628672]; N(alpha)-methyl-L-tryptophan [PMID 31054353]; acrolein [PMID 32699268]; aflatoxin B1 [PMID 27153756]; alpha-pinene [PMID 32699268]; aristolochic acid A [PMID 33212167]; benzo[a]pyrene [PMID 26238291]; benzo[a]pyrene diol epoxide I [PMID 20018196]; bisphenol A [PMID 28628672]; cyclosporin A [PMID 25562108]; dexamethasone [PMID 28628672]; dicrotophos [PMID 28302478]; doxorubicin [PMID 29803840]; ethyl methanesulfonate [PMID 23649840]; formaldehyde [PMID 23649840]; gallic acid [PMID 34408198]; indometacin [PMID 28628672]; leflunomide [PMID 28988120]; methyl methanesulfonate [PMID 23649840]; methylmercury chloride [PMID 23179753, 28001369]; ozone [PMID 32699268]; perfluorooctane-1-sulfonic acid [PMID 27153767]; permethrin [PMID 37047231].
TRIQK is affected by silicon dioxide [PMID 25895662]; sunitinib [PMID 31533062]; temozolomide [PMID 31758290]; testosterone [PMID 33359661]; valproic acid [PMID 23179753, 25979313]; volatile organic compound [PMID 32699268]; zidovudine [PMID 20370541]; zoledronic acid [PMID 20977926].